# TUBGCP2 mutation
KEGG variant 10844v1, Homo sapiens
Type: Loss of function
Gene: TUBGCP2  gamma-tubulin complex component 2 isoform 2

Variations:
- mutations; OmimVar: 617817

Networks:
- Regulation of kinetochore-microtubule interactions (nt06515)

Diseases:
- Pachygyria, microcephaly, developmental delay, and dysmorphic facies, with or without seizures (H02606)

References:
- Mitani T et al. Bi-allelic Pathogenic Variants in TUBGCP2 Cause Microcephaly and Lissencephaly Spectrum Disorders. Am J Hum Genet 105:1005-1015 (2019) doi:10.1016/j.ajhg.2019.09.017
